Category: Mitochondrial and Plastid Porin (MPP)
Organism: Homo sapiens
Source: TCDB, family

Members (2):
TOMM40, VDAC2